MNXR186185: reaction in the MetaNetX namespace

Reaction: 2 ACP (MNXM740696) + CPD-18612 (MNXM744344) = Phthiocerols (MNXM744186) + 2 mycocerosyl-MAS (MNXM744235)
Not balanced or not checked.

The same reaction in each source database:
- ModelSEED rxn45242: Phthiocerols + 2 mycocerosyl-MAS = 2 ACP + CPD-18612
